Reaction: L-histidyl-[protein] (MNXM1091306) + ATP (MNXM3) = N(pros)-phospho-L-histidyl-[protein] (MNXM1091307) + ADP (MNXM40333)
Not balanced or not checked.
Compounds:
- L-histidyl-[protein] (MNXM1091306; rheaG:9745)
- ATP (MNXM3; chebi:30616), C10H12N5O13P3, charge -4, SMILES NC1=NC=NC2=C1N=CN2[C@@H]1O[C@H](COP(=O)([O-])OP(=O)([O-])OP(=O)([O-])[O-])[C@@H](O)[C@H]1O
- N(pros)-phospho-L-histidyl-[protein] (MNXM1091307; rheaG:9746)
- ADP (MNXM40333; chebi:456216), C10H12N5O10P2, charge -3, SMILES NC1=NC=NC2=C1N=CN2[C@@H]1O[C@H](COP(=O)([O-])OP(=O)([O-])[O-])[C@@H](O)[C@H]1O

The same reaction in each source database:
- Rhea: L-histidyl-[protein] + ATP = N(pros)-phospho-L-histidyl-[protein] + ADP + H(+)

Names: protein-histidine pros-kinase
EC numbers: 2.7.13.1 (protein-histidine pros-kinase)
Source identifiers: Rhea 22720
MetaNetX MNXR166231
